Pathway figure: Gene expression pattern for Suc metabolism
Paper: Sucrose metabolism in developing oil-rich tubers of Cyperus esculentus: comparative transcriptome analysis. Zhenle Yang, et al. BMC Plant Biol. 2018;18:151. PMC6056992, F2
Automatic matches of the figure's words to Homo sapiens gene names (unchecked): SLC26A7, C5, GIP, GPI, VCAN, ZBTB22

Caption: Gene expression pattern for Suc metabolism. a Schematic Suc metabolic pathways in oil-rich tubers of Cyperus esculentus. Enzyme or protein names are indicated in blue. For each enzyme or protein, the width of the arrow indicates the gene expression level (FPKM, average fragments per kilobase of exon model per million mapped reads). Black and purple arrows indicate respectively the common and different gene expression patterns in Cyperus esculentus tuber from those in other plant examined in this study. Transporter was marked by the black arrow across red oval. FPKM values of the different isoforms and/or subunits are average transcript levels. Red numbers in black bracket show the numbers of unigenes with more than 1 of FPKM for each enzyme or protein. Abbreviation: CIN, cytoplasmic invertase; CWIN, cell wall invertase; F6P, fructose-6-phosphate; FK, fructokinase; Fru, fructose; G1P, glucose-1-phosphate; G6P, glucose-6-phosphate; Glc, glucose; Hexose-P, hexose-phosphate; HT, hexose transporter; HXK, hexokinase; PD, plasmodesmata; PGI, phosphoglucoisomerase; PGM, phosphoglucomutase; S6P, succose-6-phosphate; SPP, sucrose-phosphatase.; SPS, sucrose-phosphate synthase; Suc, sucrose; SUS, sucrose synthase; SUT, sucrose transporter; T6P, trehalose-6-phosphate; TPS, trehalose-6-phosphate synthase; TST, tonoplast sucrose transporter; SWEET, Sugars Will Eventually be Exported Transporter (hexose and sucrose transporter); UDP-Glc, uridine diphosphate glucose; UGP, UDP-Glc pyrophosphorylase; VIN, vacuolar invertase. b Expression levels for Suc metabolism genes. Left, The distribution of transcript contents among the three pathways. Right, FPKM per protein in each pathway. Without regard to separation of close paralogs or allelic transcripts, multiple protein isoforms or subunits of a multi-protein complex were considered as a single protein and their transcripts were summed (Additional file : Table S3)
